Organism: Lactobacillus fermentum IFO 3956
Source: RegPrecise 3
Regulator type: Transcription factor
Regulation mode: repressor
Size: 1 genes in 1 operons
Method: comparative genomics reconstruction; positions are relative to the first gene's start codon

Regulated operons:
Operon mntH
  Site: TTTTTATGCTAACCTAACAA at -91 (score 4.8)
  mntH (LAF_1828): Manganese transport protein MntH

Regulon: MntR regulon
Biological process: Manganese homeostasis
Effector: Manganese ion, (Mn2+)
Regulator family: DtxR
Regulator locus tag: LAF_1543
Regulog: MntR - Lactobacillaceae
